SEC61 protein-conducting channel complex, SEC1A1 variant
Organism: Homo sapiens
Complex Portal accession: CPX-8073
Assembly: Heterotrimer

Translocates hydrophilic polypeptide segments of newly synthesized proteins across the endoplasmic reticulum membrane and integrates hydrophobic transmembrane segments into the membrane for subsequent transport to other subcellular locations via vesicular trafficking. The complex associates with several other molecular machines and enzymes, such as the ribosome, the SEC62-SEC63 complex, and oligosaccharyltransferase complex (CPX-5621/CPX-5622).

Properties: The SEC61 complex forms a water-filled channel to allow passage of hydrophilic polypeptides across the membrane The complex acts as a receptor for the ribosome via its cytosolic loops. The alignment of the ribosomal tunnel with the central pore of the complex allows direct movement of the nascent chain from the ribosomal tunnel exit across or into the membrane.

Gene Ontology: signal sequence binding (GO:0005048); SRP-dependent cotranslational protein targeting to membrane, translocation (GO:0006616); Sec61 translocon complex (GO:0005784)

Components:
1. SEC61G (Protein transport protein Sec61 subunit gamma, UniProt P60059), 1 copy
2. SEC61B (Protein transport protein Sec61 subunit beta, UniProt P60468), 1 copy
3. SEC61A1 (Protein transport protein Sec61 subunit alpha isoform 1, UniProt P61619), 1 copy

Reactome: R-HSA-444587
PDB structures: 9d6l, 8DNV
EMDB maps: EMD-27581
Evidence: physical interaction evidence used in manual assertion (ECO:0000353); emdb:EMD-46597
References: PMID 40669140, PMID 35940906